Reaction: 1,2-Diacyl-sn-glycerol (1-octadecanoyl,2-(9Z)-octadecenoyl, 18:0/18:1(9Z)) (MNXM145575) + 1-Hexadecanoyl-2-(9Z-octadecenoyl)-sn-glycero-3-phosphate (MNXM739326) = Triacylglycerol (18:0/18:1(9Z)/18:1(9Z)) (MNXM730417) + 1-hexadecanoyl-sn-glycerol 3-phosphate (MNXM732966)
Not balanced or not checked.

The same reaction in each source database:
- ModelSEED: 1-Hexadecanoyl-2-(9Z-octadecenoyl)-sn-glycero-3-phosphate + 1,2-Diacyl-sn-glycerol (1-octadecanoyl,2-(9Z)-octadecenoyl, 18:0/18:1(9Z)) = 1-hexadecanoyl-sn-glycerol 3-phosphate + Triacylglycerol (18:0/18:1(9Z)/18:1(9Z))

Names: phospholipid: diacylglycerol acyltransferase (18:1(9Z)); R_PLDAGAT1801819Z1819Z1

Source identifiers: ModelSEED rxn35044
MetaNetX MNXR180803
